EC 3.1.4.3: phospholipase C (BRENDA) (part 7 of 9)
Reaction: a phosphatidylcholine + H2O = 1,2-diacyl-sn-glycerol + phosphocholine

Source tissue (continued):
- macrophage (monocyte-derived macrophage, enzyme is activated by HIV-1 R5 gp120 interaction with CCR5 and is required for NF-kB-mediated chemokine CCL2 production triggered by R5 gp120); Homo sapiens [Fantuzzi 2008]
- MCF-7 cell; Homo sapiens [Alvarez-Breckenridge 2007]
- mesenchymal stem cell; Rattus norvegicus [Wang 2007]
- mesenchymal stem cell (suppression of isoform PC-PLC in presence of basic fibroblast growth factor can induce neuronal differentiation accompanied by increase in viability of differentiated cells. The resting membrane potential of the differentiated cells gradually decreases, but the mitochondrial membrane potential rises with increasing inhibition time); Rattus norvegicus [Wang 2008]
- muscle (lesser expression of NPP6); Homo sapiens [Sakagami 2005]
- myocyte; Cavia porcellus [Kustov 2006]
- natural killer cell; Homo sapiens [Ramoni 2001, Cecchetti 2007]
- natural killer cell (high level of enzyme expression on the outer membrane surface. Identification of two subsets of cells, CD56dimPC-PLCbright and CD56brightPC-PLClow/-, corresponding to distinct subsets with cytolytic and immunoregulatory function. Enzyme expression level on the membrane closely correlates with that of the CD16 receptor); Homo sapiens [Spadaro 2006]
- natural killer cell (primary natural killer cell); Homo sapiens [Vitale 2001]
- nephron (segment-specific expression pattern of NPP6 in nephrons shown); Homo sapiens [Sakagami 2005]
- neuron (GFP-positive visual cortical neurons, type I nNOS neurons); Mus musculus [Endo 2014]
- oocyte; Mus musculus [Dupont 1996]
- ovary (lesser expression of NPP6); Mus musculus [Sakagami 2005]
- petal (isoforms NPC2b, NPC4, NPC1a, NPC1b and NPC6); Gossypium hirsutum [Song 2017]
- pistil; Petunia x hybrida [Pokotylo 2013]
- plant ovule (isoforms NPC2a, NPC4, NPC1a, NPC1b and NPC6); Gossypium hirsutum [Song 2017]
- pollen (germinating); Arabidopsis thaliana [Pokotylo 2013]
- polymorphonuclear leukocyte (from peripheral blood); Homo sapiens [Erttmann 2014]
- retina; Bos taurus [Lee 1994]
- root; Catharanthus roseus, Arabidopsis thaliana, Setaria italica [Pina-Chable 2001, Kocourkova 2011, Wimalasekera 2010, Pokotylo 2013, Hu 2015]
- root (isoforms NPC3a, NPC3b NPC4, NPC1a, NPC1b and NPC6); Gossypium hirsutum [Song 2017]
- root tip; Arabidopsis thaliana [Kocourkova 2011]
- RPMI-8866 cell (EBV-transformed B cell line); Homo sapiens [Ramoni 2001]
- seed (germinating, mainly in hypocotyl); Brassica napus [Novotna 2000]
- seedling; Arabidopsis thaliana [Wimalasekera 2010, Pejchar 2015]
- seedling (higher in seedling hypocotyls and lower in seedling roots); Arabidopsis thaliana [Pokotylo 2013]
- senescent leaf (isoforms NPC1a, NPC1b, NPC4 and NPC6, expanded leaf); Gossypium hirsutum [Song 2017]
- shoot; Arabidopsis thaliana [Wimalasekera 2010]
- shoot tip (isoforms NPC1a, NPC1b, NPC4 and NPC6, expanded leaf); Gossypium hirsutum [Song 2017]
- silique; Arabidopsis thaliana [Wimalasekera 2010, Pokotylo 2013]
- small intestine; Cavia porcellus [Kustov 2006]
- small intestine (lesser expression of NPP6); Mus musculus [Sakagami 2005]
- spermatozoon; Mus musculus [Dupont 1996]
- spleen (isoform PLCG2); Paralichthys olivaceus [Woo 2017]
- spleen (lesser expression of NPP6); Mus musculus [Sakagami 2005]
- stamen; Petunia x hybrida [Pokotylo 2013]
- stem; Arabidopsis thaliana [Wimalasekera 2010]
- stem (isoforms NPC1a, NPC1b, NPC4 and NPC6, expanded leaf); Gossypium hirsutum [Song 2017]
- taproot (isoforms NPC2a, NPC2b, NPC4, NPC1a, NPC1b and NPC6); Gossypium hirsutum [Song 2017]
- TBY-2 cell; Nicotiana tabacum [Pokotylo 2013]
- testis; Homo sapiens [Sakagami 2005]
- U-937 cell (human monocytic leukemia cell line); Homo sapiens [Ramoni 2001]
- visual cortex; Mus musculus [Endo 2014]
- WB-F344 cell (rat liver epithelial cells); Rattus norvegicus [Upham 2008]

Post-translational modification:
- phosphoprotein (serine-phosphorylation of enzyme after treatment with IL-2, phosphorylation is abolished after MAPK inhibition); Homo sapiens [Vitale 2001]
- proteolytic modification (sequence shows a mature polypeptide of 700 amino acids plus a signal peptide of 34 amino acids); Burkholderia pseudomallei [Korbsrisate 2007]
- proteolytic modification (sequence shows a mature polypeptide of 705 amino acids plus a signal peptide of 35 amino acids); Burkholderia pseudomallei [Korbsrisate 2007]

Variants:
- amino acid sequence differs from that of strain SBUG516 by substitution D173E; Bacillus cereus [Durban 2007]
- amino acid sequence differs from that of strain SBUG516 by substitution E173D; Bacillus cereus [Durban 2007]
- construction and generation of PC-PLC propeptide deletion mutants; Listeria monocytogenes [Slepkov 2010]
- construction of a series of fragments, N-terminal Gbetagamma binding region in first 180 amino acids of enzyme, amino acids 150-180 are required for interaction with Gbetagamma, mutations in this region reduce binding capacity and ability to be activated by Gbetagamma; Rattus norvegicus [Barr 2000]
- construction of enzyme knock-out mutants, of PlcC alone, or double PlcC/PlcA or PlcC/PlcB and triple PlcC/PlcA/PlcB mutants. Complementation of plcC knock-out mutants with wild-type plcC in trans restores the cell-associated enzyme activity defect; Legionella pneumophila [Aurass 2013]
- generation of a SMc00171-deficient mutant, which is inactive with phosphatidylcholine. SMc00171 restores phosphatidylcholine and phosphatidylethanolamine degradation in a smc00171-deficient mutant; Sinorhizobium meliloti [Zavaleta-Pastor 2010]
- isoform Plc-1 inactivation mutant shows decreased extracellular enzyme activity. Plc-1 has no effect on plaque-forming efficinecy, but increases the efficiency of isoform Plc-2 to form plaques; Burkholderia pseudomallei [Korbsrisate 2007]
- overexpression of enzyme induces overexpression of cyclin D3; Rattus norvegicus [Faenza 2000]
- plcC-deficient mutants to determine whether PlcC contributes to the hemolytic activity of MFN1032. Construction of a plcC-overexpressing MFN1032 clone: MFN1036; Pseudomonas fluorescens [Rossignol 2008]
- separate expression of amino- and C-terminal fragments of enzyme, requirements for reconstitution of enzyme activity and activation by Gbetagamma; Homo sapiens [Zhang 2001]
- Burkholderia pseudomallei [Korbsrisate 2007]
- C143S (the mutant shows increased activity compared to the wild type enzyme); Listeria monocytogenes [Huang 2016]
- C168S (the mutant shows decreased activity compared to the wild type enzyme); Listeria monocytogenes [Huang 2016]
- C28A/C29A/D30A (site-directed mutagenesis, the mutation has no effect on PC-PLC maturation); Listeria monocytogenes [Slepkov 2010]
- D251V (site-directed mutagenesis, the mutant enzyme shows reduced catalytic activity compared to the wild-type enzyme); Legionella pneumophila [Aurass 2013]
- D293S (reduced hemolytic activity, reduced cytotoxic and myotoxic activities, reduced activity against p-nitrophenylphosphorylcholine, increased dependence on Ca2+); Clostridium perfringens [Walker 2000]
- D305G (reduced hemolytic activity, reduced cytotoxic and myotoxic activities, significantly increased activity against p-nitrophenylphosphorylcholine); Clostridium perfringens [Walker 2000]
- D30A/E31A (site-directed mutagenesis, the mutation decreases the efficacy of PC-PLC processing to 75% of wild-type level); Listeria monocytogenes [Slepkov 2010]
- D314V (site-directed mutagenesis, the mutant enzyme shows reduced catalytic activity compared to the wild-type enzyme); Legionella pneumophila [Aurass 2013]
- D55N (the mutation causes a dramatic loss of activity); Listeria monocytogenes [Huang 2016]
- D63V (site-directed mutagenesis, the mutant enzyme shows reduced catalytic activity compared to the wild-type enzyme); Legionella pneumophila [Aurass 2013]
- E286A (site-directed mutagenesis, the mutant enzyme shows reduced catalytic activity compared to the wild-type enzyme); Legionella pneumophila [Aurass 2013]
- E31A (site-directed mutagenesis, the mutation has no effect on PC-PLC maturation); Listeria monocytogenes [Slepkov 2010]
- E31A/Y32A/L33A (site-directed mutagenesis, the mutation decreases the efficacy of PC-PLC processing to 42% of wild-type level); Listeria monocytogenes [Slepkov 2010]
- E4A (Kunkel method); Bacillus cereus [Tan 1998]
- E4D (significant decrease in catalytic efficiency); Bacillus cereus [Martin 2000]
- E4L (significant decrease in catalytic efficiency); Bacillus cereus [Martin 2000]
- E4Q (significant decrease in catalytic efficiency); Bacillus cereus [Martin 2000]
- F167A (site-directed mutagenesis, the mutant enzyme shows reduced catalytic activity compared to the wild-type enzyme); Legionella pneumophila [Aurass 2013]
- F244A (site-directed mutagenesis, the mutant enzyme shows reduced catalytic activity compared to the wild-type enzyme); Legionella pneumophila [Aurass 2013]
- F253A (site-directed mutagenesis, the mutant enzyme shows reduced catalytic activity compared to the wild-type enzyme); Legionella pneumophila [Aurass 2013]
- F66A (dramatic decrease in catalytic efficiency); Bacillus cereus [Martin 2000]
- F66R (dramatic decrease in catalytic efficiency); Bacillus cereus [Martin 2000]
- F66W (catalytic activity comparable to wild type); Bacillus cereus [Martin 2000]
- F66W (the mutant enzyme can remove up to 90% of phosphatidylethanolamine while retaining its efficiency at hydrolyzing phosphatidylcholine); Bacillus cereus [Elena 2017]
- F66Y (the mutant enzyme can remove up to 90% of phosphatidylethanolamine while retaining its efficiency at hydrolyzing phosphatidylcholine); Bacillus cereus [Elena 2017]
- F66Y (the mutation causes a dramatic loss of activity); Listeria monocytogenes [Huang 2016]
- G758D; Homo sapiens [Meij 1996]
- H148G (pretreatment of the inactive mutant H148G losing PLC and SMase activities does not affect the production of NO and tumor necrosis factor-alpha in lipopolysaccharide-stimulated RAW264.7 cells); Clostridium perfringens [Tumurkhuu 2009]
- H166N (site-directed mutagenesis, the mutant enzyme shows reduced catalytic activity compared to the wild-type enzyme); Legionella pneumophila [Aurass 2013]
- H179N (site-directed mutagenesis, the mutant enzyme shows reduced catalytic activity compared to the wild-type enzyme); Legionella pneumophila [Aurass 2013]
- H247N (site-directed mutagenesis, the mutant enzyme shows reduced catalytic activity compared to the wild-type enzyme); Legionella pneumophila [Aurass 2013]
- H257N (site-directed mutagenesis, the mutant enzyme shows reduced catalytic activity compared to the wild-type enzyme); Legionella pneumophila [Aurass 2013]
- H284N (site-directed mutagenesis, the mutant enzyme shows reduced catalytic activity compared to the wild-type enzyme); Legionella pneumophila [Aurass 2013]
- H409N (site-directed mutagenesis, the mutant enzyme shows similar catalytic activity as the wild-type enzyme); Legionella pneumophila [Aurass 2013]
- H56Y (the activity of the mutant is comparable to the wild type enzyme); Listeria monocytogenes [Huang 2016]
- hNPP6-ex (truncated form of hNPP6, cDNA for the extracellular domain of hNPP6, amino acids 1-421); Homo sapiens [Sakagami 2005]
- K330E (reduced hemolytic activity, reduced cytotoxic and myotoxic activities); Clostridium perfringens [Walker 2000]
- L33A (site-directed mutagenesis, the mutation decreases the efficacy of PC-PLC processing to 54% of wild-type level); Listeria monocytogenes [Slepkov 2010]
- mNPP6-ex (truncated form of hNPP6, cDNA for the extracellular domain of mNPP6 with Myc tag at the carboxyl terminus); Mus musculus [Sakagami 2005]
- more; isoform Plc-2 inactivation mutant shows decreased extracellular enzyme activity. Plc-2 is involved in plaque formationand has a significant role in host cell cytotoxicity [Korbsrisate 2007]
- P36A (site-directed mutagenesis, the mutation decreases the efficacy of PC-PLC processing to 82% of wild-type level); Listeria monocytogenes [Slepkov 2010]
- Q34A/T35A (site-directed mutagenesis, the mutation has no effect on PC-PLC maturation); Listeria monocytogenes [Slepkov 2010]
- Q34A/T35A/P36A (site-directed mutagenesis, the mutation decreases the efficacy of PC-PLC processing to 79% of wild-type level); Listeria monocytogenes [Slepkov 2010]
- Q34K/T35P (site-directed mutagenesis, the mutation has no effect on PC-PLC maturation); Listeria monocytogenes [Slepkov 2010]
- R265Q (site-directed mutagenesis, the mutant enzyme shows reduced catalytic activity compared to the wild-type enzyme); Legionella pneumophila [Aurass 2013]
- R326Q (site-directed mutagenesis, the mutant enzyme shows reduced catalytic activity compared to the wild-type enzyme); Legionella pneumophila [Aurass 2013]
- R365Q (site-directed mutagenesis, the mutant enzyme shows reduced catalytic activity compared to the wild-type enzyme); Legionella pneumophila [Aurass 2013]
- S336A (site-directed mutagenesis, the mutant enzyme shows reduced catalytic activity compared to the wild-type enzyme); Legionella pneumophila [Aurass 2013]
- S541Y; Homo sapiens [Meij 1996]
- T178A (site-directed mutagenesis, hydrolytically inactive mutant. The PlcHR 2 T178A mutant is also unable to induce vesicle aggregation or release intravesicular aqueous contents in contrast to the wild-type enzyme); Pseudomonas aeruginosa [Ibarguren 2011]
- up (the enzyme is induced by 24-epibrassinolide signalling, auxin, cytokinin, phosphate deficiency, abscisic acid, and salt stress. NPC4 does demonstrate a positive response to Botrytis cinerea, Golovinomyces orontii, Pseudomonas syringae and Phytophthora infestans treatment); Arabidopsis thaliana [Pokotylo 2013]
- Y156A (site-directed mutagenesis, the mutant enzyme shows reduced catalytic activity compared to the wild-type enzyme); Legionella pneumophila [Aurass 2013]
- Y32A (site-directed mutagenesis, the mutation decreases the efficacy of PC-PLC processing to 68% of wild-type level); Listeria monocytogenes [Slepkov 2010]
- Y56A (little decrease in catalytic efficiency); Bacillus cereus [Martin 2000]
- Y56R (little decrease in catalytic efficiency); Bacillus cereus [Martin 2000]
- Y56W (little decrease in catalytic efficiency); Bacillus cereus [Martin 2000]

Subunits:
- physical association of isoform PC-PLC with CD16 receptor, partial accumulation of both in lipid rafts; Homo sapiens [Cecchetti 2007]
- secondary and tertiary structure analysis of the enzyme at different pH values from pH 2.0-7.5, overview; Bacillus cereus [Shimanouchi 2013]
- the enzyme contains a central phosphoesterase domain, a DUF756 domain, a conserved region and a conserved Asp-Arg pair, and some isozymes contain a signal peptide, domain structure, overview; Nicotiana tabacum, Glycine max, Sorghum bicolor, Oryza sativa, Petunia x hybrida, Physcomitrium patens, Vitis vinifera, Populus trichocarpa, Picea sitchensis, Selaginella moellendorffii, Arabidopsis thaliana [Pokotylo 2013]
- x * 28500, deduced from gene sequence; Bacillus cereus [Martin 2000]
- x * 30000, SDS-PAGE; Bacillus cereus [Elena 2016]
- x * 33000, proenzyme, SDS-PAGE; Listeria monocytogenes [Huang 2016]
- x * 34640, isoform NPC3b, calculated from amino acid sequence; Gossypium hirsutum [Song 2017]
- x * 38000, SDS-PAGE; Bacillus thuringiensis [Rastogi 2005]
- x * 46000, deduced from gene sequence; Plasmodium falciparum [Hanada 2002]
- x * 54000, SDS-PAGE; Streptomyces sp. NA684 [Matsumoto 2015]
- x * 54510, isoform NPC1b, calculated from amino acid sequence; Gossypium hirsutum [Song 2017]
- x * 54520, isoform NPC1a, calculated from amino acid sequence; Gossypium hirsutum [Song 2017]
- x * 56640, isoform NPC6c, calculated from amino acid sequence; Gossypium hirsutum [Song 2017]
- x * 56770, calculated from amino acid sequence; Setaria italica [Hu 2015]
- x * 56800, isoform NPC6d, calculated from amino acid sequence; Gossypium hirsutum [Song 2017]
- x * 56960, isoform NPC3a, calculated from amino acid sequence; Gossypium hirsutum [Song 2017]
- x * 58040, isoform NPC6a, calculated from amino acid sequence; Gossypium hirsutum [Song 2017]
- x * 58130, isoform NPC2b, calculated from amino acid sequence; Gossypium hirsutum [Song 2017]
- x * 58170, isoform NPC6b, calculated from amino acid sequence; Gossypium hirsutum [Song 2017]
- x * 58710, isoform NPC2a, calculated from amino acid sequence; Gossypium hirsutum [Song 2017]
- x * 60090, sequence calculation; Legionella pneumophila [Aurass 2013]
- x * 63800, isoform NPC4, calculated from amino acid sequence; Gossypium hirsutum [Song 2017]
- x * 70000, SDS-PAGE; Pseudomonas aeruginosa [Lucchesi 1994]
- x * 72800, truncated recombinant protein with His6-tag, SDS-PAGE; Pseudomonas aeruginosa [Dubouix 2004]
- x * 77000, calculated; Burkholderia pseudomallei [Korbsrisate 2007]
- x * 78000, SDS-PAGE; Pseudomonas aeruginosa [Coleman 1983]
- x * 78000, nonhemolytic PLC, SDS-PAGE; Pseudomonas aeruginosa [Ostroff 1990]
- x * 80000, SDS-PAGE; Pseudomonas aeruginosa [Chin 1988]
- dimer (1 * 79000 + 1 * 17000, SDS-PAGE); Pseudomonas aeruginosa [Stonehouse 2002]
- monomer ((alpha/beta)8 TIM barrel fold); Bacillus cereus [Liao 2010]
- monomer (1 * 28500, SDS-PAGE); Bacillus cereus [Elena 2017]
- monomer (127000-128000, gel filtration, SDS-PAGE); Tetrahymena pyriformis [Alam 1993]
- monomer (23000, no comment on method); Bacillus cereus [Little 1979, Otnaess 1977]
- monomer (23000, ultracentrifugation, SDS-PAGE, amino acid calculation); Bacillus cereus [Little 1981]
- monomer (29000, SDS-PAGE); Listeria monocytogenes [Geoffroy 1991]
- monomer (31000-43000, gel filtration, SDS-PAGE); Clostridium perfringens [Takahashi 1981, Yamakawa 1977]
- polymer (identical subunits of 31000-43000 Da, gel filtration, SDS-PAGE, multiple forms); Clostridium perfringens [Takahashi 1981, Yamakawa 1977]

References:
[Tan 1998] Tan, C.A.; Roberts, M.F. Engineering of the nonspecific phospholipase C from Bacillus cereus: Replacement of glutamic acid-4 by alanine results in loss of interfacial catalysis and enhanced phosphomonoesterase activity (1998), Biochemistry, 37, 4275-4279.
[Meij 1996] Meij, J.T.A.; Ross, E.T. Purification and characterization of phospholipase C-¯1 mutants expressed in E.coli (1996), Biochem. Biophys. Res. Commun., 225, 705-711.
[Dupont 1996] Dupont, G.; McGuinnes, O.M.; Johnson, M.H.; Berridge, M.J.; Borgese, F. Phospholipase C in mouse oocytes: Characterization of beta and gamma isoforms and their possible involvement in sperm-induced Ca2+ spiking (1996), Biochem. J., 316, 583-591.
[Lee 1994] Lee, C.W.; Lee, K.H.; Rhee, S.G. Characterization of phospholipase C isoenzymes in bovine retina: Purification of phospholipase C-beta 4 (1994), Methods Enzymol., 238, 227-237.
[Alam 1993] Alam, S.; Banno, Y.; Nozawa, Y. Purification and characterization of phospholipase C preferentially hydrolysing phosphatidylcholine in Tetrahymena membranes (1993), J. Eukaryot. Microbiol., 40, 775-781.
[Geoffroy 1991] Geoffroy, C.; Raveveau, J.; Beretti, J.L.; Lecroisey, A.; Vazquez-Boland, J.A.; Alouf, J.E.; Berche, P. Purification and characterization of an extracellular 29-kilodalton phospholipase C from Listeria monocytogenes (1991), Infect. Immun., 59, 2382-2388.
[Takahashi 1981] Takahashi, T.; Sugahara, T.; Ohsaka, A. Phospholipase C from Clostridium perfringens (1981), Methods Enzymol., 71, 710-725.
[Little 1981] Little, C. Phospholipase C from Bacillus cereus (1981), Methods Enzymol., 71, 725-730.
[Little 1979] Little, C.; Johansen, S. Unfolding and refolding of phospholipase C from Bacillus cereus in solutions of guanidinium chloride (1979), Biochem. J., 179, 509-514.
[Yamakawa 1977] Yamakawa, Y.; Ohsaka, A. Purification and some properties of phospholipase C (a-toxin) of Clostridium perfringens (1977), J. Biochem., 81, 115-126.
[Otnaess 1977] Otnaess, A.B.; Little, C.; Sletten, K.; Wallin, R.; Johnsen, S.; Flengsrud, R.; Prydz, H. Some characteristics of phospholipase C from Bacillus cereus (1977), Eur. J. Biochem., 79, 459-468.
[Walker 2000] Walker, N.; Holley, J.; Naylor, C.E.; Flores-Diaz, M.; Alape-Giron, A.; Carter, G.; Carr, F.J.; Thelestam, M.; Keyte, M.; Moss, D.S.; Basak, A.K.; Miller, J.; Titball, R.W. identification of residues in the carboxy-terminal domain of Clostridium perfringens alpha-toxin (phospholipase C) which are required for its biological activities (2000), Arch. Biochem. Biophys., 384, 24-30.
[Novotna 2000] Novotna, Z.; Valentova, O.; Martinec, J.; Felt, T.; Nokhrina, K. Study of phospholipases D and C in maturing and germinating seeds of Brassica napus (2000), Biochem. Soc. Trans., 28, 817-818.
[Barr 2000] Barr, A.J.; Ali, H.; Haribabu, B.; Snyderman, R.; Smrcka, A.V. Identification of a region at the N-terminus of phospholipase C-b3 that interacts with G protein bg subunits (2000), Biochemistry, 39, 1800-1806.
[Martin 2000] Martin, S.F.; Follows, B.C.; Hergenrother, P.J.; Trotter, B.K. The choline binding site of phospholipase C (Bacillus cereus): insights into substrate specificity (2000), Biochemistry, 39, 3410-3415.
[Vitale 2001] Vitale, M.; Matteucci, A.; Manzoli, L.; Rodella, L.; Mariani, A.R.; Zauli, G.; Falconi, M.; Billi, A.M.; Martelli, A.M.; Gilmour, R.S.; Cocco, L. Interleukin-2 activates nuclear phospholipase-Cb by mitogen-activated protein kinase-dependent phosphorylation in human natural killer cells (2001), FASEB J., 15, 1789-1791.
[Faenza 2000] Faenza, I.; Matteucci, A.; Manzoli, L.; Billi, A.M.; Aluigi, M.; Peruzzi, D.; Vitale, M.; Castorina, S.; Suh, P.G.; Cocco, L. A role for nuclear phospholipase Cb1 in cell cycle control (2000), J. Biol. Chem., 275, 30520-30524.
[Zhang 2001] Zhang, W.; Neer, E.J. Reassembly of phospholipase C-b2 from separated domains: analysis of basal and G protein-stimulated activities (2001), J. Biol. Chem., 276, 2503-2508.
[Hanada 2002] Hanada, K.; Palacpac, N.M.Q.; Magistrado, P.A.; Kurokawa, K.; Rai, G.; Sakata, D.; Hara, T.; Horii, T.; Nishijima, M.; Mitamura, T. Plasmodium falciparum phospholipase C hydrolyzing sphingomyelin and lysocholinephospholipids is a possible target for malaria chemotherapy (2002), J. Exp. Med., 195, 23-34.
[Ramoni 2001] Ramoni, C.; Spadaro, F.; Menegon, M.; Podo, F. Cellular localization and functional role of phosphatidylcholine-specific phospholipase C in NK cells (2001), J. Immunol., 167, 2642-2650.
[Dubouix 2004] Dubouix, A.; Nieto, M.; Fauvel, J.; Chap, H.; Marty, N.; Salles, J.P.; Gaits, F. A simple and reliable method for rapid production and purification of Pseudomonas aeruginosa haemolytic phospholipase C (2004), Lett. Appl. Microbiol., 38, 191-196.
[Pina-Chable 2001] Pina-Chable, M.L.; Hernandez-Sotomayor, S.M.T. Phospholipase C activity from Catharanthus roseus transformed roots: aluminum effect (2001), Prostaglandins Other Lipid Mediat., 65, 45-56.
[Lucchesi 1994] Lucchesi, G.I.; Domenech, C.E. A simple and reliable method for the purification of Pseudomonas aeruginosa phospholipase C produced in a high phosphate medium containing choline (1994), Int. J. Biochem., 26, 155-162.
[Coleman 1983] Coleman, K.; Dougan, G.; Arbuthnott, J.P. Cloning, and expression in Escherichia coli K-12, of the chromosomal hemolysin (phospholipase C) determinant of Pseudomonas aeruginosa (1983), J. Bacteriol., 153, 909-915.
[Ostroff 1990] Ostroff, R.M.; Vasil, A.I.; Vasil, M.L. Molecular comparison of a nonhemolytic and a hemolytic phospholipase C from Pseudomonas aeruginosa (1990), J. Bacteriol., 172, 5915-5923.
[Chin 1988] Chin, J.C.; Watts, J.E. Biological properties of phospholipase C purified from a fleecerot isolate of Pseudomonas aeruginosa (1988), J. Gen. Microbiol., 134, 2567-2575.
[Stonehouse 2002] Stonehouse, M.J.; Cota-Gomez, A.; Parker, S.K.; Martin, W.E.; Hankin, J.A.; Murphy, R.C.; Chen, W.; Lim, K.B.; Hackett, M.; Vasil, A.I.; Vasil, M.L. A novel class of microbial phosphocholine-specific phospholipases C (2002), Mol. Microbiol., 46, 661-676.
[Sakagami 2005] Sakagami, H.; Aoki, J.; Natori, Y.; Nishikawa, K.; Kakehi, Y.; Arai, H. Biochemical and molecular characterization of a novel choline-specific glycerophosphodiester phosphodiesterase belonging to the nucleotide pyrophosphatase/phosphodiesterase family (2005), J. Biol. Chem., 280, 23084-23093.
[Rastogi 2005] Rastogi, A.; Hutchinson, T.E.; Pereira, B.M.J. Phospholipase C from two bacterial strains acts differently on pure phospholipids and membrane bound glycosylphosphatidylinositol (GPI) anchors (2005), Indian J. Biochem. Biophys., 42, 92-99.
[Durban 2007] Durban, M.A.; Silbersack, J.; Schweder, T.; Schauer, F.; Bornscheuer, U.T. High level expression of a recombinant phospholipase C from Bacillus cereus in Bacillus subtilis (2007), Appl. Microbiol. Biotechnol., 74, 634-639.
[Fantuzzi 2008] Fantuzzi, L.; Spadaro, F.; Purificato, C.; Cecchetti, S.; Podo, F.; Belardelli, F.; Gessani, S.; Ramoni, C. Phosphatidylcholine-specific phospholipase C activation is required for CCR5-dependent, NF-kB-driven CCL2 secretion elicited in response to HIV-1 gp120 in human primary macrophages (2008), Blood, 111, 3355-3363.
[Spadaro 2006] Spadaro, F.; Cecchetti, S.; Sanchez, M.; Ausiello, C.M.; Podo, F.; Ramoni, C. Expression and role of phosphatidylcholine-specific phospholipase C in human NK and T lymphocyte subsets (2006), Eur. J. Immunol., 36, 3277-3287.
[Cecchetti 2007] Cecchetti, S.; Spadaro, F.; Lugini, L.; Podo, F.; Ramoni, C. Functional role of phosphatidylcholine-specific phospholipase C in regulating CD16 membrane expression in natural killer cells (2007), Eur. J. Immunol., 37, 2912-2922.
[Alvarez-Breckenridge 2007] Alvarez-Breckenridge, C.A.; Waite, K.A.; Eng, C. PTEN regulates phospholipase D and phospholipase C (2007), Hum. Mol. Genet., 16, 1157-1163.
[Wang 2008] Wang, N.; Sun, C.; Huo, S.; Zhang, Y.; Zhao, J.; Zhang, S.; Miao, J. Cooperation of phosphatidylcholine-specific phospholipase C and basic fibroblast growth factor in the neural differentiation of mesenchymal stem cells in vitro (2008), Int. J. Biochem. Cell Biol., 40, 294-306.
[Wang 2007] Wang, N.; Xie, K.; Huo, S.; Zhao, J.; Zhang, S.; Miao, J. Suppressing phosphatidylcholine-specific phospholipase C and elevating ROS level, NADPH oxidase activity and Rb level induced neuronal differentiation in mesenchymal stem cells (2007), J. Cell. Biochem., 100, 1548-1557.
[Korbsrisate 2007] Korbsrisate, S.; Tomaras, A.P.; Damnin, S.; Ckumdee, J.; Srinon, V.; Lengwehasatit, I.; Vasil, M.L.; Suparak, S. Characterization of two distinct phospholipase C enzymes from Burkholderia pseudomallei (2007), Microbiology, 153, 1907-1915.
[Kustov 2006] Kustov, M.V.; Tsvilovskii, V.V.; Zholos, A.V.; Shuba, M.F.; Bolton, T.B. Peculiarities of phospholipase C-dependent release of CA2+ from intracellular stores upon activation of choline and purine receptors in myocytes of the guinea-pig small intestine (2006), Neurophysiology, 38, 1-8.
[Rossignol 2008] Rossignol, G.; Merieau, A.; Guerillon, J.; Veron, W.; Lesouhaitier, O.; Feuilloley, M.G.; Orange, N. Involvement of a phospholipase C in the hemolytic activity of a clinical strain of Pseudomonas fluorescens (2008), BMC Microbiol., 8, 189.
[Upham 2008] Upham, B.L.; Blaha, L.; Babica, P.; Park, J.S.; Sovadinova, I.; Pudrith, C.; Rummel, A.M.; Weis, L.M.; Sai, K.; Tithof, P.K.; Guzvi?, M.; Vondracek, J.; Machala, M.; Trosko, J.E. Tumor promoting properties of a cigarette smoke prevalent polycyclic aromatic hydrocarbon as indicated by the inhibition of gap junctional intercellular communication via phosphatidylcholine-specific phospholipase C (2008), Cancer Sci., 99, 696-705.
[Tumurkhuu 2009] Tumurkhuu, G.; Koide, N.; Dagvadorj, J.; Noman, A.S.; Iftekar-E-Khuda, I.; Naiki, Y.; Komatsu, T.; Yoshida, T.; Oda, M.; Nagahama, M.; Sakurai, J.; Yokochi, T. The inhibition of lipopolysaccharide-induced tumor necrosis factor-alpha and nitric oxide production by Clostridium perfringens alpha-toxin and its relation to alpha-toxin-induced intracellular ceramide generation (2009), Int. J. Med. Microbiol., 299, 554-562.
[Slepkov 2010] Slepkov, E.R.; Pavinski Bitar, A.; Marquis, H. Differentiation of propeptide residues regulating the compartmentalization, maturation and activity of the broad-range phospholipase C of Listeria monocytogenes (2010), Biochem. J., 432, 557-563.
[Kocourkova 2011] Kocourkova, D.; Krckova, Z.; Pejchar, P.; Veselkova, S.; Valentova, O.; Wimalasekera, R.; Scherer, G.F.; Martinec, J. The phosphatidylcholine-hydrolysing phospholipase C NPC4 plays a role in response of Arabidopsis roots to salt stress (2011), J. Exp. Bot., 62, 3753-3763.
[Ibarguren 2011] Ibarguren, M.; Lopez, D.J.; Montes, L.R.; Sot, J.; Vasil, A.I.; Vasil, M.L.; Goni, F.M.; Alonso, A. Imaging the early stages of phospholipase C/sphingomyelinase activity on vesicles containing coexisting ordered-disordered and gel-fluid domains (2011), J. Lipid Res., 52, 635-645.
[Liao 2010] Liao, R.Z.; Yu, J.G.; Himo, F. Reaction mechanism of the trinuclear zinc enzyme phospholipase C: a density functional theory study (2010), J. Phys. Chem. B, 114, 2533-2540.
[Wimalasekera 2010] Wimalasekera, R.; Pejchar, P.; Holk, A.; Martinec, J.; Scherer, G.F. Plant phosphatidylcholine-hydrolyzing phospholipases C NPC3 and NPC4 with roles in root development and brassinolide signaling in Arabidopsis thaliana (2010), Mol. Plant, 3, 610-625.
[Zavaleta-Pastor 2010] Zavaleta-Pastor, M.; Sohlenkamp, C.; Gao, J.; Guan, Z.; Zaheer, R.; Finan, T.; Raetz, C.; Lopez-Lara, I.; Geiger, O. Sinorhizobium meliloti phospholipase C required for lipid remodeling during phosphorus limitation (2010), Proc. Natl. Acad. Sci. USA, 107, 302-307.
[Endo 2014] Endo, T.; Yanagawa, Y.; Komatsu, Y. Substance P activates Ca2+-permeable nonselective cation channels through a phosphatidylcholine-specific phospholipase C signaling pathway in nNOS-expressing GABAergic neurons in visual cortex (2014), Cereb. Cortex, 26, 669-682.
[Shimanouchi 2013] Shimanouchi, T.; Kawasaki, H.; Fuse, M.; Umakoshi, H.; Kuboi, R. Membrane fusion mediated by phospholipase C under endosomal pH conditions (2013), Colloids Surf. B Biointerfaces, 103, 75-83.
[Aurass 2013] Aurass, P.; Schlegel, M.; Metwally, O.; Harding, C.R.; Schroeder, G.N.; Frankel, G.; Flieger, A. The Legionella pneumophila Dot/Icm-secreted effector PlcC/CegC1 together with PlcA and PlcB promotes virulence and belongs to a novel zinc metallophospholipase C family present in bacteria and fungi (2013), J. Biol. Chem., 288, 11080-11092.
[Erttmann 2014] Erttmann, S.F.; Gekara, N.O.; Faellman, M. Bacteria induce prolonged PMN survival via a phosphatidylcholine-specific phospholipase C- and protein kinase C-dependent mechanism (2014), PLoS ONE, 9, e87859.
[Pokotylo 2013] Pokotylo, I.; Pejchar, P.; Potocky, M.; Kocourkova, D.; Krckova, Z.; Ruelland, E.; Kravets, V.; Martinec, J. The plant non-specific phospholipase C gene family. Novel competitors in lipid signalling (2013), Prog. Lipid Res., 52, 62-79.
[Hu 2015] Hu, L.; Xue, F.; Li, W.; Wang, E.; Xu, Z.; Li, L.; Zhou, Y.; Jia, G.; Diao, X.; Ma, Y.; Chen, M. Cloning and functional analysis of nonspecific phospholipase C gene SiNPC4 in foxtail millet (Setaria italic) (2015), Acta Agron. Sinica, 41, 1017-1026 .
[Huang 2016] Huang, Q.; Gershenson, A.; Roberts, M.F. Recombinant broad-range phospholipase C from Listeria monocytogenes exhibits optimal activity at acidic pH (2016), Biochim. Biophys. Acta, 1864, 697-705 .
[Song 2017] Song, J.; Zhou, Y.; Zhang, J.; Zhang, K. Structural, expression and evolutionary analysis of the non-specific phospholipase C gene family in Gossypium hirsutum (2017), BMC Genomics, 18, 979 .
[Woo 2017] Woo, S.J.; Jo, H.I.; Lee, H.H.; Chung, J.K. Molecular characterization and expression analysis of olive flounder (Paralichthys olivaceus) phospholipase C gamma 1 and gamma 2 (2017), Fish Shellfish Immunol., 63, 353-366 .
[Matsumoto 2015] Matsumoto, Y.; Sugimori, D. Substrate recognition mechanism of Streptomyces phospholipase D and enzymatic measurement of plasmalogen (2015), J. Biosci. Bioeng., 120, 372-379 .
[Pejchar 2015] Pejchar, P.; Martinec, J. Aluminum ions alter the function of non-specific phospholipase C through the changes in plasma membrane physical properties (2015), Plant Signal. Behav., 10, e1031938 .
[Elena 2016] Elena, C.; Ravasi, P.; Cerminati, S.; Peiru, S.; Castelli, M.; Menzella, H. Pichia pastoris engineering for the production of a modified phospholipase C (2016), Process Biochem., 51, 1935-1944 .
[Elena 2017] Elena, C.; Cerminati, S.; Ravasi, P.; Rasia, R.; Peiru, S.; Menzella, H.; Castelli, M. B. cereus phospholipase C engineering for efficient degumming of vegetable oil (2017), Process Biochem., 54, 67-72 .